MNXR123023: mannuronan 5-epimerase

Reaction: alginate (MNXM728653) = mannuronan (MNXM741492)
Mass and charge balanced.
Compounds:
- alginate (MNXM728653; metacycM:ALGINATE), C30H35O31*2, charge -5, SMILES [*]O[C@@H]1O[C@@H](C(=O)[O-])[C@@H](O[C@@H]2O[C@H](C(=O)[O-])[C@@H](O[C@@H]3O[C@@H](C(=O)[O-])[C@@H](O[C@@H]4O[C@H](C(=O)[O-])[C@@H](O[C@@H]5O[C@@H](C(=O)[O-])[C@@H](O[*])[C@H](O)[C@@H]5O)[C@H](O)[C@@H]4O)[C@H](O)[C@@H]3O)[C@H](O)[C@@H]2O)[C@H](O)[C@@H]1O
- mannuronan (MNXM741492; metacycM:Poly-beta-D-Mannuronate), C30H35O31*2, charge -5, SMILES [*]O[C@@H]1O[C@H](C(=O)[O-])[C@@H](O[C@@H]2O[C@H](C(=O)[O-])[C@@H](O[C@@H]3O[C@H](C(=O)[O-])[C@@H](O[C@@H]4O[C@H](C(=O)[O-])[C@@H](O[C@@H]5O[C@H](C(=O)[O-])[C@@H](O[*])[C@H](O)[C@@H]5O)[C@H](O)[C@@H]4O)[C@H](O)[C@@H]3O)[C@H](O)[C@@H]2O)[C@H](O)[C@@H]1O
EC numbers: 5.1.3.37 (mannuronan 5-epimerase)

The same reaction in each source database:
- MetaCyc RXN-9839: mannuronan => alginate
